Drug: Tiropramide (INN)
KEGG drug D07087

Properties:
Formula: C28H41N3O3
Exact mass: 467.3148
Mol weight: 467.64

Efficacy:
Antispasmodic

Classification:
Anatomical Therapeutic Chemical (ATC) classification > A ALIMENTARY TRACT AND METABOLISM > A03 DRUGS FOR FUNCTIONAL GASTROINTESTINAL DISORDERS > A03A DRUGS FOR FUNCTIONAL GASTROINTESTINAL DISORDERS > A03AC Synthetic antispasmodics, amides with tertiary amines > A03AC05 Tiropramide

Comment:
ATC code: A03AC05
Chemical structure group: DG00042

Cross-references:
CAS: 55837-29-1
PubChem: 51091429
LigandBox: D07087
NIKKAJI: J350.066G
